Lysine degradation in Kluyveromyces lactis NRRL Y-1140
Subsystem of OptFlux repository model iOD907, a genome-scale metabolic model of Kluyveromyces lactis NRRL Y-1140. It holds 7 reactions and 11 genes.

1. R03102 C3 (L-2-Aminoadipate6-semialdehyde+NAD++H2O<=>L-2-Aminoadipate+NADH+H+) (00398), EC 1.2.1.31
   C00001 H2O + C00003 NAD+ + C04076_L-2-Aminoadipate 6-semialdehyde_C6H11NO3 <=> C00004 NADH + C00080 H+ + C00956 L-2-Aminoadipate  (cytoplasmic)
   Genes: LYS2_KLLA0B09218g

2. R03103 C3 (L-2-Aminoadipate6-semialdehyde+NADP++H2O<=>L-2-Aminoadipate+NADPH+H+) (00405), EC 1.2.1.31
   C00001 H2O + C00006 NADP+ + C04076_L-2-Aminoadipate 6-semialdehyde_C6H11NO3 <=> C00005 NADPH + C00080 H+ + C00956 L-2-Aminoadipate  (cytoplasmic)
   Genes: LYS2_KLLA0B09218g

3. R03451 C3 (N6,N6,N6-Trimethyl-L-lysine+2-Oxoglutarate+Oxygen=>3-Hydroxy-N6,N6,N6-trimethyl-L-lysine+Succinate+CO2) (00481), EC 1.14.11.8
   C00026 2-Oxoglutarate + C03793 N6,N6,N6-Trimethyl-L-lysine + C00007 Oxygen => C00011 CO2 + C01259 3-Hydroxy-N6,N6,N6-trimethyl-L-lysine + C00042 Succinate  (cytoplasmic)
   Genes: TMLHE_KLULA_KLLA0A10945g

4. R01940 C4 (2-Oxoadipate+EnzymeN6-(lipoyl)lysine=>[Dihydrolipoyllysine-residuesuccinyltransferase]S-glutaryldihydrolipoyllysine+CO2) (01076), EC 1.2.4.2
   C00322 2-Oxoadipate + C15972_Enzyme N6-(lipoyl)lysine_C8H14NOS2R => C00011 CO2 + C06157_[Dihydrolipoyllysine-residue succinyltransferase] S-glutaryldihydrolipoyllysine_C13H22NO4S2R  (mitochondrial)
   Genes: KGD1_KLULA_KLLA0F04477g

5. R02571 C4 (Glutaryl-CoA+EnzymeN6-(dihydrolipoyl)lysine<=>CoA+[Dihydrolipoyllysine-residuesuccinyltransferase]S-glutaryldihydrolipoyllysine) (01495), EC 2.3.1.61
   C15973_Enzyme N6-(dihydrolipoyl)lysine_C8H16NOS2R + C00527 Glutaryl-CoA <=> C00010 CoA + C06157_[Dihydrolipoyllysine-residue succinyltransferase] S-glutaryldihydrolipoyllysine_C13H22NO4S2R  (mitochondrial)
   Genes: KGD2_KLULA_KLLA0D16522g

6. R03875 C3 (Proteinlysine+S-Adenosyl-L-methionine<=>ProteinN6-methyl-L-lysine+S-Adenosyl-L-homocysteine) (01082), EC 2.1.1.43, 2.1.1.59, 2.1.1.60
   C00019 S-Adenosyl-L-methionine + C02188_Protein lysine_C7H13N3O2R2 <=> C05544_Protein N6-methyl-L-lysine_C8H15N3O2R2 + C00021 S-Adenosyl-L-homocysteine  (cytoplasmic)
   Genes: CTM1_KLLA0E21407g or DOT1_KLLA0B01287g or SET1_KLLA0F24134g or SET2_KLLA0A06600g or SET5_KLLA0A10241g or SET6_KLULA_KLLA0C09944g or SET7_KLULA_KLLA0A07084g

7. R04866 C3 (S-Adenosyl-L-methionine+ProteinN6-methyl-L-lysine<=>S-Adenosyl-L-homocysteine+ProteinN6,N6-dimethyl-L-lysine) (01096), EC 2.1.1.43, 2.1.1.59, 2.1.1.60
   C05544_Protein N6-methyl-L-lysine_C8H15N3O2R2 + C00019 S-Adenosyl-L-methionine <=> C05545_Protein N6,N6-dimethyl-L-lysine_C9H17N3O2R2 + C00021 S-Adenosyl-L-homocysteine  (cytoplasmic)
   Genes: CTM1_KLLA0E21407g or DOT1_KLLA0B01287g or SET1_KLLA0F24134g or SET2_KLLA0A06600g or SET5_KLLA0A10241g or SET6_KLULA_KLLA0C09944g or SET7_KLULA_KLLA0A07084g